Surf6: innate immunity interactions
Curated in InnateDB. Organism: Mus musculus.

Stat4 interacts with Surf6 (transcriptional regulation; Surf6 dna). chromatin immunoprecipitation array, CD4-positive helper T cell, PMID 19710469